probable two-component sensor probable chemotaxis signal transduction histidine kinase (PA1458); also called cheA

Organism: Pseudomonas aeruginosa PAO1
Location: Cytoplasmic
General function: phosphorelay signal transduction system, chemotaxis, signal transduction, phosphorylation
Specific function: signal transducer activity, transferase activity, transferring phosphorus-containing groups, phosphorelay sensor kinase activity, protein histidine kinase activity